RHEA:56372: 3,4-dihydroxybenzoate + bromide + NADPH + O2 + 2 H(+) = 3-bromo-4,5-dihydroxybenzoate + NADP(+) + 2 H2O

Left side:
- 3,4-dihydroxybenzoate: CHEBI:36241; formula C7H5O4, charge -1; SMILES O=C([O-])c1ccc(O)c(O)c1
- bromide: CHEBI:15858; formula Br, charge -1; SMILES [Br-]
- NADPH [NADPH(4−)]: CHEBI:57783; formula C21H26N7O17P3, charge -4; SMILES NC(=O)C1=CN([C@@H]2O[C@H](COP(=O)([O-])OP(=O)([O-])OC[C@H]3O[C@@H](n4cnc5c(N)ncnc54)[C@H](OP(=O)([O-])[O-])[C@@H]3O)[C@@H](O)[C@H]2O)C=CC1
- O2 [dioxygen]: CHEBI:15379; formula O2, charge 0; SMILES O=O
- 2 x H(+) [hydron]: CHEBI:15378; formula H, charge 1; SMILES [H+]
Right side:
- 3-bromo-4,5-dihydroxybenzoate: CHEBI:140211; formula C7H4BrO4, charge -1; SMILES O=C([O-])c1cc(O)c(O)c(Br)c1
- NADP(+) [NADP(3−)]: CHEBI:58349; formula C21H25N7O17P3, charge -3; SMILES NC(=O)c1ccc[n+]([C@@H]2O[C@H](COP(=O)([O-])OP(=O)([O-])OC[C@H]3O[C@@H](n4cnc5c(N)ncnc54)[C@H](OP(=O)([O-])[O-])[C@@H]3O)[C@@H](O)[C@H]2O)c1
- 2 x H2O [water]: CHEBI:15377; formula H2O, charge 0; SMILES O
Reaction SMILES (left to right): O=C([O-])C1=CC(O)=C(O)C=C1.[Br-].NC(=O)C1=CN([C@@H]2O[C@H](COP(=O)([O-])OP(=O)([O-])OC[C@H]3O[C@@H](N4C=NC5=C4N=CN=C5N)[C@H](OP(=O)([O-])[O-])[C@@H]3O)[C@@H](O)[C@H]2O)C=CC1.O=O.[H+].[H+]>>O=C([O-])C1=CC(Br)=C(O)C(O)=C1.NC(=O)C1=CC=C[N+]([C@@H]2O[C@H](COP(=O)([O-])OP(=O)([O-])OC[C@H]3O[C@@H](N4C=NC5=C4N=CN=C5N)[C@H](OP(=O)([O-])[O-])[C@@H]3O)[C@@H](O)[C@H]2O)=C1.[H]O[H].[H]O[H]
Status: approved, chemically balanced.
Cross-references: MetaCyc RXN-19112; KEGG R12019
Comment: RHEA:56372 part of RHEA:56376

Enzymes curated in Swiss-Prot (2 proteins, 2 organisms):
- Marinomonas mediterranea (strain ATCC 700492 / JCM 21426 / NBRC 103028 / MMB-1): bmp5, 4-hydroxybenzoate brominase (decarboxylating) (F2K079; physiological direction left-to-right; experimental; PMID:25061970)
- Pseudoalteromonas luteoviolacea (strain 2ta16): bmp5, 4-hydroxybenzoate brominase (decarboxylating) (V4HM83; physiological direction left-to-right; by similarity)

Literature: PMID:24974229, PMID:25061970
